Oxidative phosphorylation in Trachypithecus cristatus (Silvered leaf-monkey) (Presbytis cristata)

Class: Energy metabolism

Member: Cytochrome c oxidase subunit 4 isoform 1, mitochondrial, gene COX4I1, UniProt O46588
  Location: Mitochondrion inner membrane; Single-pass membrane protein
  Function: Component of the cytochrome c oxidase, the last enzyme in the mitochondrial electron transport chain which drives oxidative phosphorylation. The respiratory chain contains 3 multisubunit complexes succinate dehydrogenase (complex II, CII), ubiquinol-cytochrome c oxidoreductase (cytochrome b-c1 complex, complex III, CIII) and cytochrome c oxidase (complex IV, CIV), that cooperate to transfer electrons derived from NADH and succinate to molecular oxygen, creating an electrochemical gradient over the inner membrane that drives transmembrane transport and the ATP synthase. Cytochrome c oxidase is the component of the respiratory chain that catalyzes the reduction of oxygen to water. Electrons originating from reduced cytochrome c in the intermembrane space (IMS) are transferred via the dinuclear copper A center (CU(A)) of subunit 2 and heme A of subunit 1 to the active site in subunit 1, a binuclear center (BNC) formed by heme A3 and copper B (CU(B)). The BNC reduces molecular oxygen to 2 water molecules using 4 electrons from cytochrome c in the IMS and 4 protons from the mitochondrial matrix.
  Evidence for the pathway: by similarity
Member: Cytochrome c oxidase subunit 6C, gene COX6C, UniProt Q7YRK1
  Location: Mitochondrion inner membrane; Single-pass membrane protein
  Function: Component of the cytochrome c oxidase, the last enzyme in the mitochondrial electron transport chain which drives oxidative phosphorylation. The respiratory chain contains 3 multisubunit complexes succinate dehydrogenase (complex II, CII), ubiquinol-cytochrome c oxidoreductase (cytochrome b-c1 complex, complex III, CIII) and cytochrome c oxidase (complex IV, CIV), that cooperate to transfer electrons derived from NADH and succinate to molecular oxygen, creating an electrochemical gradient over the inner membrane that drives transmembrane transport and the ATP synthase. Cytochrome c oxidase is the component of the respiratory chain that catalyzes the reduction of oxygen to water. Electrons originating from reduced cytochrome c in the intermembrane space (IMS) are transferred via the dinuclear copper A center (CU(A)) of subunit 2 and heme A of subunit 1 to the active site in subunit 1, a binuclear center (BNC) formed by heme A3 and copper B (CU(B)). The BNC reduces molecular oxygen to 2 water molecules using 4 electrons from cytochrome c in the IMS and 4 protons from the mitochondrial matrix.
  Evidence for the pathway: by similarity
Member: Cytochrome c oxidase subunit 7A1, mitochondrial, gene COX7A1, UniProt Q9N234
  Location: Mitochondrion inner membrane; Single-pass membrane protein
  Function: Component of the mitochondrial respiratory complex IV (CIV, also named cytochrome c oxidase complex), the last enzyme in the mitochondrial electron transport chain which drives oxidative phosphorylation (By similarity). The CIV complex is the component of the respiratory chain that catalyzes the reduction of oxygen to water (By similarity). Acts as an assembly factor that specifically drives the homodimerization of CIV complexes, mediating the formation of mitochondrial respiratory supercomplexes (respirasomes) containing two CIV: supercomplxes with two molecules of CIV show improved activity (By similarity). Despite being highly expressed in brown adipose tissue, not required for thermogenesis (By similarity).
  Evidence for the pathway: by similarity
Member: Cytochrome c oxidase subunit 8A, mitochondrial, gene COX8A, UniProt Q863G7
  Location: Mitochondrion inner membrane; Single-pass membrane protein
  Function: Component of the cytochrome c oxidase, the last enzyme in the mitochondrial electron transport chain which drives oxidative phosphorylation. The respiratory chain contains 3 multisubunit complexes succinate dehydrogenase (complex II, CII), ubiquinol-cytochrome c oxidoreductase (cytochrome b-c1 complex, complex III, CIII) and cytochrome c oxidase (complex IV, CIV), that cooperate to transfer electrons derived from NADH and succinate to molecular oxygen, creating an electrochemical gradient over the inner membrane that drives transmembrane transport and the ATP synthase. Cytochrome c oxidase is the component of the respiratory chain that catalyzes the reduction of oxygen to water. Electrons originating from reduced cytochrome c in the intermembrane space (IMS) are transferred via the dinuclear copper A center (CU(A)) of subunit 2 and heme A of subunit 1 to the active site in subunit 1, a binuclear center (BNC) formed by heme A3 and copper B (CU(B)). The BNC reduces molecular oxygen to 2 water molecules using 4 electrons from cytochrome c in the IMS and 4 protons from the mitochondrial matrix.
  Evidence for the pathway: by similarity
